Aminoacyl-tRNA Charging (MetaCyc pathway class)

ModelSEED biochemistry holds 48 reactions in this class.

Pathways whose reactions all fall in this class (4):
- glutaminyl-tRNAgln biosynthesis via transamidation (2 reactions)
- L-asparagine biosynthesis III (tRNA-dependent) (2 reactions)
- L-cysteine biosynthesis II (tRNA-dependent) (3 reactions)
- tRNA charging (41 reactions)